1-octadecanoyl-sn-glycero-3-phosphate + (9Z,12Z)-octadecadienoyl-CoA = 1-octadecanoyl-2-(9Z,12Z-octadecadienoyl)-sn-glycero-3-phosphate + CoA
Rhea reaction RHEA:55304

Left side:
- 1-octadecanoyl-sn-glycero-3-phosphate [1-stearoyl-sn-glycero-3-phosphate(2−)]: CHEBI:74565; formula C21H41O7P, charge -2; SMILES CCCCCCCCCCCCCCCCCC(=O)OC[C@@H](O)COP(=O)([O-])[O-]
- (9Z,12Z)-octadecadienoyl-CoA [linoleoyl-CoA(4−)]: CHEBI:57383; formula C39H62N7O17P3S, charge -4; SMILES CCCCC/C=C\C/C=C\CCCCCCCC(=O)SCCNC(=O)CCNC(=O)[C@H](O)C(C)(C)COP(=O)([O-])OP(=O)([O-])OC[C@H]1O[C@@H](n2cnc3c(N)ncnc32)[C@H](O)[C@@H]1OP(=O)([O-])[O-]
Right side:
- 1-octadecanoyl-2-(9Z,12Z-octadecadienoyl)-sn-glycero-3-phosphate [1-stearoyl-2-linoleoyl-sn-glycero-3-phosphate(2−)]: CHEBI:77098; formula C39H71O8P, charge -2; SMILES CCCCC/C=C\C/C=C\CCCCCCCC(=O)O[C@H](COC(=O)CCCCCCCCCCCCCCCCC)COP(=O)([O-])[O-]
- CoA [coenzyme A(4−)]: CHEBI:57287; formula C21H32N7O16P3S, charge -4; SMILES CC(C)(COP(=O)([O-])OP(=O)([O-])OC[C@H]1O[C@@H](n2cnc3c(N)ncnc32)[C@H](O)[C@@H]1OP(=O)([O-])[O-])[C@@H](O)C(=O)NCCC(=O)NCCS
Reaction SMILES (left to right): CCCCCCCCCCCCCCCCCC(=O)OC[C@@H](O)COP(=O)([O-])[O-].CCCCC/C=C\C/C=C\CCCCCCCC(=O)SCCNC(=O)CCNC(=O)[C@H](O)C(C)(C)COP(=O)([O-])OP(=O)([O-])OC[C@H]1O[C@@H](N2C=NC3=C2N=CN=C3N)[C@H](O)[C@@H]1OP(=O)([O-])[O-]>>CCCCC/C=C\C/C=C\CCCCCCCC(=O)O[C@H](COC(=O)CCCCCCCCCCCCCCCCC)COP(=O)([O-])[O-].CC(C)(COP(=O)([O-])OP(=O)([O-])OC[C@H]1O[C@@H](N2C=NC3=C2N=CN=C3N)[C@H](O)[C@@H]1OP(=O)([O-])[O-])[C@@H](O)C(=O)NCCC(=O)NCCS
Status: approved, chemically balanced.
Gene Ontology function: GO:0003841 1-acylglycerol-3-phosphate O-acyltransferase activity
Specific form of: a 1-acyl-sn-glycero-3-phosphate + (9Z,12Z)-octadecadienoyl-CoA = a 1-acyl-2-(9Z,12Z)-octadecadienoyl-sn-glycero-3-phosphate + CoA (RHEA:37435)

Enzymes curated in Swiss-Prot (6 proteins, 6 organisms):
- Mus musculus (Mouse): Agpat4, 1-acyl-sn-glycerol-3-phosphate acyltransferase delta (Q8K4X7; physiological direction left-to-right; experimental; PMID:24333445)
- Bos taurus (Bovine): AGPAT4, 1-acyl-sn-glycerol-3-phosphate acyltransferase delta (Q5E9R2; physiological direction left-to-right; by similarity)
- Homo sapiens (Human): AGPAT4, 1-acyl-sn-glycerol-3-phosphate acyltransferase delta (Q9NRZ5; physiological direction left-to-right; by similarity)
- Macaca fascicularis (Crab-eating macaque) (Cynomolgus monkey): AGPAT4, 1-acyl-sn-glycerol-3-phosphate acyltransferase delta (Q4R581; physiological direction left-to-right; by similarity)
- Pongo abelii (Sumatran orangutan) (Pongo pygmaeus abelii): AGPAT4, 1-acyl-sn-glycerol-3-phosphate acyltransferase delta (Q5R757; physiological direction left-to-right; by similarity)
- Rattus norvegicus (Rat): Agpat4, 1-acyl-sn-glycerol-3-phosphate acyltransferase delta (Q924S1; physiological direction left-to-right; by similarity)

Literature: PMID:24333445
